# PSME3IP1
Organism: Homo sapiens

Complexes listed under this subunit:
HT_DM_Cluster306: PSME3, PSME1, PSME3IP1, PSME2 [Compleat; PMID 22036573]